Text mining of the figure suggests these Homo sapiens genes: LPL, TG, CD36, MT-CO2

Caption: Potential mechanism of DQP efficacy on CHD rats. DQP has regulatory effect on lipid uptake-transport-metabolism pathway in myocardial cells of rats with heart failure. Moreover, DQP can up-regulate expression of PPARα significantly. The anti-inflammatory effect of DQP is probably achieved by inhibiting NF-κB in PLA2-COXs mediated inflammation pathway
Paper: Effect of DanQi Pill on PPARα, lipid disorders and arachidonic acid pathway in rat model of coronary heart disease. Hong Chang, et al. BMC Complement Altern Med. 2016;16:103. PMC4802898, F5
Pathway figure: Mechanism of DQP efficacy on CHD rats
